Nppc (MGI:MGI:97369)
GO-CAM causal activity model. Organism: Mus musculus.

Annotated activities:
- Nppc acts causally upstream of or within receptor guanylyl cyclase signaling pathway [GO_REF:0000008]
- Nppc acts causally upstream of or within negative regulation of oocyte maturation [GO_REF:0000008]
- Nppc acts causally upstream of or within negative regulation of meiotic cell cycle [GO_REF:0000008, PMID 20947764]
- Nppc acts causally upstream of or within reproductive process [PMID 20947764]
- Nppc acts causally upstream of or within post-embryonic development [PMID 17439653]
- Nppc acts causally upstream of or within animal organ development [PMID 17439653]
- Nppc acts causally upstream of or within regulation of multicellular organism growth [PMID 17439653]
- Nppc has neuropeptide hormone activity [PMID 8897953]
- Nppc has signaling receptor binding [PMID 14514678]
Other statements:
- Nppc (located in extracellular region) [PMID 7698765]